Text mining of the figure suggests these Homo sapiens genes: CD36, CAMK2B, APOC1, THRSP, NUMBL, APP, FGFR3, STAT3, ALAS2, FOXA2, FOXA3, HRAS, SLC30A3, BMP4, BARX1

Caption: Pathway analysis. Figures 3-7 represent signaling pathways for 58 focus genes selected from Table 3 by Ingenuity Systems software (Redwood City, CA. The following signaling cascades are shown: JUN, TNF, and CDKN2A signaling cascade affecting: DNA replication; recombination and repair; immune response; and cell cycle (Fig. 3); TGFB1 signaling cascade affecting: cell morphology; cancer; and tumor morphology (Fig. 4); CTNB1 signaling cascade affecting: cell signaling; gene expression; and cell cycle (Fig. 5); INS1/hRAS signaling cascade affecting: carbohydrate metabolism; endocrine disorders; and metabolic disease (Fig. 6); and MYC signaling cascade affecting: viral function; gene expression; and cell Cycle (Fig. 7). Differentiating groups (per Table 3) are overlaid onto the signaling diagrams, and abbreviated: FU, fungal; FI, fish oil; CO, combination diet. When CO was the differentiating group, absolute differences between FU and FI are indicated. Intracellular location of focus genes (subscripts) are annotated: C, cytoplasm; E, extracellular; N, nucleus; P, plasma membrane; U, unknown. Major canonical functional/signaling categories associated with genes in the figures identified by the software, are shown in yellow boxes.
Paper: How dietary arachidonic- and docosahexaenoic- acid rich oils differentially affect the murine hepatic transcriptome. Alvin Berger, et al. Lipids Health Dis. 2006;5:10-10. PMC1479345, Figure 6
Pathway figure: Pathway analysis
